Ortholog: non-receptor tyrosine-protein kinase TNK1
KEGG ortholog K08885
Symbol: TNK1
EC: 2.7.10.2

## Functional classification
  KEGG Orthology (KO) > Brite Hierarchies > Protein families: metabolism > Protein kinases
  Enzymes > 2. Transferases > 2.7  Transferring phosphorus-containing groups > 2.7.10  Protein-tyrosine kinases > 2.7.10.2  non-specific protein-tyrosine kinase
  Protein kinases > Non-receptor tyrosine kinases > ACK family

## Genes in model organisms
  Homo sapiens (human): TNK1
  Mus musculus (house mouse): Tnk1
  Rattus norvegicus (rat): Tnk1
  Danio rerio (zebrafish): tnk1

## Cross-references
  GO: 0004715

## References
  Felschow DM et al. Characterization of the tyrosine kinase Tnk1 and its binding with phospholipase C-gamma1. Biochem Biophys Res Commun 273:294-301 (2000) PMID:10873601
